oxamyl
Apis mellifera, Comparative Toxicogenomics Database, MeSH C011960

Effects on cell and tissue processes:
- oxamyl results in increased glutathione derivative biosynthetic process, in Intestines (PMID 29563044)
- [oxamyl results in increased glutathione derivative biosynthetic process] which results in increased glutathionylation of Dinitrochlorobenzene, in Intestines (PMID 29563044)
- [oxamyl co-treated with acephate] results in increased negative regulation of hydrolase activity, in Intestines (PMID 29563044)
- [[oxamyl co-treated with acephate] results in increased negative regulation of hydrolase activity] which results in decreased hydrolysis of alpha-naphthyl acetate, in Intestines (PMID 29563044)
